# Vascular endothelial growth factor B complex
Organism: Homo sapiens
Complex Portal accession: CPX-7402
Assembly: Homodimer

Growth factor which binds to VEGFR1 (P17948), promoting endothelial cell differentiation into vascular tubes through nitric oxide release, and NRP1 (O14786) which is involved in the development of the cardiovascular system, in angiogenesis, in the formation of certain neuronal circuits and in organogenesis outside the nervous system.

Properties: Homodimer, with the antiparallel monomers linked by two inter-chain disulphide bonds. The dimer remains associated to cells or to the extracellular matrix unless released by heparin.

Gene Ontology: growth factor complex (GO:0036454); growth factor activity (GO:0008083); vascular endothelial growth factor signaling pathway (GO:0038084); extracellular space (GO:0005615)

Components:
1. VEGFB (Vascular endothelial growth factor B, UniProt P49765), 2 copies

Reactome: R-HSA-195367
PDB structures: 2C7W
Evidence: physical interaction evidence used in manual assertion (ECO:0000353); intact:EBI-25777206
References: PMID 16616187, PMID 9751730